Regulator: HAND1 (heart and neural crest derivatives expressed 1)
Species: Homo sapiens
Database: CollecTRI2
Regulator class: DNA-binding transcription factor
Content: signed links from curated resources and from text mining of abstracts (ExTRI2); counts in brackets are statements of an increase or a decrease

Activated targets (13):
- ADGRG1 (adhesion G protein-coupled receptor G1): ExTRI2; PMID 36228547
- CDH1 (cadherin 1): ExTRI2; PMID 27297109
- CDX2 (caudal type homeobox 2): ExTRI2; PMID 21091439
- CSH1 (chorionic somatomammotropin hormone 1): ExTRI2, GEREDB (2 up, 0 down); PMID 12017545, 21710638
- CXCL10 (C-X-C motif chemokine ligand 10): ExTRI2; PMID 17118967
- DBH (dopamine beta-hydroxylase): ExTRI2; PMID 22323723
- KIT (KIT proto-oncogene, receptor tyrosine kinase): ExTRI2; PMID 29866822, 33451979
- MMP9 (matrix metallopeptidase 9): ExTRI2; PMID 27601324
- MYC (MYC proto-oncogene, bHLH transcription factor): ExTRI2; PMID 32573785
- NTRK1 (neurotrophic receptor tyrosine kinase 1): ExTRI2; PMID 18724272
- PRL (prolactin): ExTRI2; PMID 16616120, 12017545, 36228547
- TH (tyrosine hydroxylase): ExTRI2; PMID 22323723
- TMSB4X (thymosin beta 4 X-linked): ExTRI2 (2 up, 0 down); PMID 20975697

Repressed targets (26):
- TMSB4Y (thymosin beta 4 Y-linked): ExTRI2 (0 up, 2 down); PMID 14516662, 12617838
- CST3 (cystatin C): ExTRI2 (0 up, 2 down); PMID 14516662, 12617838
- DDIT3 (DNA damage inducible transcript 3): ExTRI2 (1 up, 1 down); PMID 36594085
- ACTC1 (actin alpha cardiac muscle 1): ExTRI2; PMID 11076684
- EFNB2 (ephrin B2): ExTRI2; PMID 15073150
- VEGFA (vascular endothelial growth factor A): ExTRI2; PMID 15073150
- SOX2 (SRY-box transcription factor 2): ExTRI2 (0 up, 2 down); PMID 22085933, 27297109
- NKX2-5 (NK2 homeobox 5): ExTRI2; PMID 11076684
- NGFR (nerve growth factor receptor): GEREDB; PMID 10837146
- CYP19A1 (cytochrome P450 family 19 subfamily A member 1): ExTRI2 (0 up, 3 down); PMID 34391879, 36653442
- HSD3B1 (hydroxy-delta-5-steroid dehydrogenase, 3 beta- and steroid delta-isomerase 1): ExTRI2; PMID 34391879
- CYP11A1 (cytochrome P450 family 11 subfamily A member 1): ExTRI2 (0 up, 2 down); PMID 34391879
- ASCL2 (achaete-scute family bHLH transcription factor 2): ExTRI2, GEREDB; PMID 10611232, 10837146
- ANGPT1 (angiopoietin 1): ExTRI2; PMID 15073150
- MYL2 (myosin light chain 2): ExTRI2; PMID 15143159
- CTNNB1 (catenin beta 1): ExTRI2 (0 up, 2 down); PMID 27297109, 19376125
- IHH (Indian hedgehog signaling molecule): ExTRI2 (0 up, 2 down); PMID 26918743
- SMN1 (survival of motor neuron 1, telomeric): ExTRI2; PMID 27297109
- BAK1 (BCL2 antagonist/killer 1): ExTRI2 (1 up, 1 down); PMID 36594085
- POU5F1 (POU class 5 homeobox 1): ExTRI2; PMID 27297109
- KDR (kinase insert domain receptor): ExTRI2; PMID 27297109
- OTX2 (orthodenticle homeobox 2): ExTRI2; PMID 27297109
- NANOG (Nanog homeobox): ExTRI2; PMID 27297109
- CDH2 (cadherin 2): ExTRI2; PMID 27297109
- HAND2 (heart and neural crest derivatives expressed 2): ExTRI2; PMID 15143159, 15073150
- RUNX2 (RUNX family transcription factor 2): ExTRI2; PMID 26918743

Targets with no sign in the literature, given a negative sign by the database's default rules (4):
- NPPA (natriuretic peptide A): ExTRI2, GEREDB; PMID 16043483, 15143159
- TBX5 (T-box transcription factor 5): ExTRI2; PMID 15143159
- FGF8 (fibroblast growth factor 8): ExTRI2; PMID 25053435
- GPR34 (G protein-coupled receptor 34): ExTRI2; PMID 36228547
